Reactions with no subsystem in Staphylococcus aureus (part 2 of 2)
Subsystem of Staphylococcus aureus N315 (BioModels MODEL2007150001), a genome-scale metabolic model of Staphylococcus aureus. It holds 323 reactions and 167 genes.

147. R03294
   Hydroxyproline + FAD <=> L-1-Pyrroline-3-hydroxy-5-carboxylate + FADH2  (cytosol)

148. R01222
   5,10-Methylenetetrahydrofolate + FADH2 <=> 5-Methyltetrahydrofolate + FAD  (cytosol)

149. 5,6,7,8-Tetrahydrobiopterin:NADP+ oxidoreductase, EC 1.5.1.33
   Tetrahydrobiopterin + 2 NADP+ <=> Biopterin + 2 NADPH + 2 H+  (cytosol)

150. 5,6,7,8-tetrahydropteridine:NADH+ oxidoreductase, EC 1.5.1.34
   C15600 + NAD+ <=> Dihydropteridine + NADH + H+  (cytosol)

151. 5,6,7,8-tetrahydropteridine:NADPH+ oxidoreductase, EC 1.5.1.34
   C15600 + NADP+ <=> Dihydropteridine + NADPH + H+  (cytosol)

152. NADH:oxygen oxidoreductase, EC 1.6.3.1, 1.6.3.3
   NADH + H+ + Oxygen <=> NAD+ + Hydrogen peroxide  (cytosol)

153. NADPH:oxygen oxidoreductase, EC 1.6.3.1
   NADPH + H+ + Oxygen <=> NADP+ + Hydrogen peroxide  (cytosol)

154. NADH:quinone oxidoreductase, EC 1.6.5.2, 1.6.5.9
   NADH + H+ + Quinone <=> NAD+ + Hydroquinone  (cytosol)

155. NADPH:quinone oxidoreductase, EC 1.6.5.2, 1.6.5.10
   NADPH + H+ + Quinone <=> NADP+ + Hydroquinone  (cytosol)

156. NADH:ubiquinone oxidoreductase, EC 1.6.5.9
   Ubiquinol + NAD+ <=> Ubiquinone + NADH + H+  (cytosol)

157. NADH:ubiquinone oxidoreductase
   Ubiquinol <=> Ubiquinone + 2 H+  (cytosol)

158. NADPH2:quinone oxidoreductase, EC 1.6.5.5
   Quinone + NADPH + H+ <=> Semiquinone + NADP+  (cytosol)
   Genes: SA1989

159. CoA:NAD+ oxidoreductase
   NAD+ + 2 CoA <=> CoA-disulfide + NADH + H+  (cytosol)

160. CoA:NADP+ oxidoreductase, EC 1.8.1.14
   2 CoA + NADP+ <=> CoA-disulfide + NADPH + H+  (cytosol)
   Genes: SA0831

161. Dihydrolipoamide:NAD+ oxidoreductase, EC 1.8.1.4
   Dihydrolipoamide + NAD+ <=> Lipoamide + NADH  (cytosol)
   Genes: SA0946 or SA1349

162. 2-oxoglutarate:[dihydrolipoyllysine-residue, EC 1.2.4.2
   2-Oxoglutarate + Lipoamide <=> S-Succinyldihydrolipoamide + CO2  (cytosol)
   Genes: SA1245

163. 3-methyl-2-oxobutanoate:[dihydrolipoyllysine-residue, EC 1.2.4.4
   3-Methyl-2-oxobutanoic acid + Lipoamide <=> S-(2-Methylpropanoyl)-dihydrolipoamide + CO2  (cytosol)
   Genes: SA1347 or SA1348

164. 4-methyl-2-oxopentanoate:[dihydrolipoyllysine-residue, EC 1.2.4.4
   4-Methyl-2-oxopentanoate + Lipoamide <=> S-(3-Methylbutanoyl)-dihydrolipoamide + CO2  (cytosol)
   Genes: SA1347 or SA1348

165. (S)-3-Methyl-2-oxopentanoate:[dihydrolipoyllysine-residue, EC 1.2.4.4
   3-Methyl-2-oxopentanoate + Lipoamide <=> S-(2-Methylbutanoyl)-dihydrolipoamide + CO2  (cytosol)
   Genes: SA1347 or SA1348

166. Formate acetyltransferase-glycine, EC 1.97.1.4
   S-Adenosyl-L-methionine + Dihydroflavodoxin + Protein glycine <=> 5'-Deoxyadenosine + L-Methionine + Flavodoxin semiquinone + Protein glycin-2-yl radical  (cytosol)
   Genes: SA0219 or SA2409

167. DNA-6-O-methylguanine:protein-L-cysteine S-methyltransferase, EC 2.1.1.63
   DNA containing 6-O-methylguanine + [Protein]-L-cysteine <=> Protein S-methyl-L-cysteine + DNA containing guanine  (cytosol)
   Genes: SA2335

168. Propanoyl-CoA:acetyl-CoA C-acyltransferase
   Propanoyl-CoA + Chenodeoxycholoyl-CoA <=> CoA + 3alpha,7alpha-Dihydroxy-5beta-cholestanoyl-CoA  (cytosol)

169. (5-Glutamyl)-peptide:amino-acid 5-glutamyltransferase, EC 2.3.2.2
   (5-L-Glutamyl)-peptide + Amino acid <=> Peptide + 5-L-Glutamyl amino acid  (cytosol)
   Genes: SA0202

170. (5-Glutamyl)-peptide:amino-acid 5-glutamyltransferase, EC 2.3.2.2
   (5-L-Glutamyl)-peptide + Se-Methyl-L-selenocysteine <=> Peptide + gamma-Glutamyl-Se-methylselenocysteine  (cytosol)
   Genes: SA0202

171. L-lysyl-tRNA:phosphatidylglycerol 3-O-lysyltransferase, EC 2.3.2.3
   L-Lysyl-tRNA + Phosphatidylglycerol <=> tRNA + 3-O-L-Lysyl-1-O-phosphatidylglycerol  (cytosol)
   Genes: SA1193

172. Aminoacyl-tRNA aminoacylhydrolase, EC 3.1.1.29
   N-Substituted aminoacyl-tRNA + H2O <=> N-Substituted amino acid + tRNA  (cytosol)
   Genes: SA0460

173. R06129, EC 2.4.1.187
   UDP-N-acetyl-D-mannosamine + N-Acetyl-D-glucosaminyldiphosphoundecaprenol <=> (GlcNAc)1(ManNAc)1(PP-Und)1 + UDP  (cytosol)
   Genes: SA0592

174. R05933, EC 2.4.1.226
   UDP-D-glucuronate + (Gal)2(GalNAc)2(GlcA)2(Xyl)1(Ser)1 <=> UDP + (Gal)2(GalNAc)2(GlcA)3(Xyl)1  (cytosol)

175. alpha-D-glucuronate:N-acetyl-beta-D-galactosaminyl-(1->4)-beta-D-, EC 2.4.1.226
   UDP-glucuronate + N-Acetyl-beta-D-galactosaminyl-(1->4)-beta-D-glucuronosylproteoglycan <=> UDP + beta-D-Glucuronosyl-(1->3)-N-acetyl-beta-D-galactosaminyl-(1->4)-beta-D-glucuronosylproteoglycan  (cytosol)

176. UDPglucose:poly(glycerol-phosphate) alpha-D-glucosyltransferase, EC 2.4.1.52
   UDP-glucose + (Glycerophosphate)n <=> UDP + alpha-D-Glucosylpoly(glycerol phosphate)  (cytosol)
   Genes: SA0522 or SA0523

177. rxn01266
   Nicotinate <=> 2-Methyleneglutarate  (cytosol)

178. R01726
   Nicotinate + CO2 <=> Quinolinate  (cytosol)

179. R02342
   Nebularine + Orthophosphate <=> C00465 + alpha-D-Ribose 1-phosphate  (cytosol)

180. R02299
   alpha-D-Ribose 1-phosphate <=> alpha-D-Ribose 5-phosphate  (cytosol)

181. Pyrimidine-nucleoside:orthophosphate alpha-D-ribosyltransferase, EC 2.4.2.2
   Pyrimidine nucleoside + Orthophosphate <=> Pyrimidine + alpha-D-Ribose 1-phosphate  (cytosol)
   Genes: SA1938

182. NDP-glucose:1,4-alpha-D-glucan 4-alpha-D-glucosyltransferase, EC 2.4.1.242
   NDP-glucose <=> NDP  (cytosol)

183. NTP:deoxycitidine 5'-phosphotransferase, EC 2.7.1.74
   Nucleoside triphosphate + Deoxycytidine <=> NDP + dCMP  (cytosol)
   Genes: SA0514

184. ATP:nucleoside-diphosphate phosphatransferase, EC 2.7.4.6
   ATP + NDP <=> ADP + Nucleoside triphosphate  (cytosol)
   Genes: SA1301

185. Nucleoside-triphosphate:RNA nucleotidyltransferase (RNA-directed), EC 2.7.7.6, 2.7.7.48
   Nucleoside triphosphate <=> Diphosphate  (cytosol)
   Genes: SA0500 or SA0501 or SA1053 or SA2023

186. ATP:nucleoside-phosphate phosphotransferase, EC 2.7.4.4
   ATP + C03013 <=> ADP + NDP  (cytosol)

187. polyribonucleotide:phosphate nucleotidyltransferase, EC 2.7.7.8
   Orthophosphate <=> NDP  (cytosol)
   Genes: SA1117

188. tRNA-guanine:queuine tRNA-ribosyltransferase, EC 2.4.2.29
   tRNA guanine + Queuine <=> tRNA queuine + Guanine  (cytosol)
   Genes: SA1465

189. CMP-N-acetylneuraminate:(alpha-N-acetylneuraminyl-2,3-beta-D-, EC 2.4.99.7
   CMP-N-acetylneuraminate + alpha-N-Acetylneuraminyl-2,3-beta-D-galactosyl-1,3-N-acetyl-D-galactosaminyl-R <=> CMP + alpha-N-Acetylneuraminyl-2,3-beta-D-galactose-1,3-(alpha-N-acetylneuraminyl-2,6)-N-acetyl-D-galactosaminyl-R  (cytosol)

190. Dimethylallyl-diphosphate:isopentenyl-diphosphate, EC 2.5.1.28
   Dimethylallyl diphosphate + Isopentenyl diphosphate <=> Diphosphate + Neryl diphosphate  (cytosol)

191. trans-hexaprenyltranstransferase, EC 2.5.1.-
   all-trans-Hexaprenyl diphosphate + Isopentenyl diphosphate <=> all-trans-Heptaprenyl diphosphate + Diphosphate  (cytosol)

192. S-Adenosyl-L-methionine alkyltransferase (cyclizing), EC 2.5.1.4
   S-Adenosyl-L-methionine <=> 5'-Methylthioadenosine + Homoserine lactone  (cytosol)

193. i00009
   S-Adenosyl-L-methionine + 1,2-Diacyl-sn-glycerol <=> 5'-Methylthioadenosine + 1,2-diacylglycerol-4-O?밾omoserine  (cytosol)

194. ATP:L-methione S-adenosyltransferase, EC 2.5.1.6
   ATP + L-Selenomethionine + H2O <=> Orthophosphate + Diphosphate + Se-Adenosylselenomethionine  (cytosol)
   Genes: SA1608

195. R02198
   L-Isoleucine + 2-Oxoglutarate <=> 3-Methyl-2-oxopentanoate + L-Glutamate  (cytosol)

196. Aromatic-amino-acid:2-oxoglutarate aminotransferase, EC 2.6.1.57
   Aromatic amino acid + 2-Oxoglutarate <=> Aromatic oxo acid + L-Glutamate  (cytosol)

197. 2,5-Diaminopentanoate:2-oxoglutarate aminotransferase, EC 2.6.1.8
   Ornithine + 2-Oxoglutarate <=> 5-Amino-2-oxopentanoic acid + L-Glutamate  (cytosol)

198. 10-Formyltetrahydrofolate:L-glutamate ligase (ADP-forming), EC 6.3.2.12, 6.3.2.17
   ATP + 10-Formyltetrahydrofolate + L-Glutamate <=> ADP + Orthophosphate + (6R)-10-Formyltetrahydropteroyldiglutamate  (cytosol)
   Genes: SA1487 or SA1487

199. 10-Formyltetrahydrofolyl L-glutamate:L-glutamate gamma-ligase, EC 6.3.2.17
   ATP + (6R)-10-Formyltetrahydropteroyldiglutamate + L-Glutamate <=> ADP + Orthophosphate + 10-Formyltetrahydrofolylpolyglutamate  (cytosol)
   Genes: SA1487

200. R04554
   D-erythro-1-(Imidazol-4-yl)glycerol 3-phosphate + L-Glutamate <=> C05569 + L-Glutamine  (cytosol)

201. R04655
   N-(5'-Phospho-D-1'-ribulosylformimino)-5-amino-1-(5''-phospho-D-ribosyl)-4-imidazolecarboxamide + H2O <=> C05569 + 1-(5'-Phosphoribosyl)-5-amino-4-imidazolecarboxamide  (cytosol)

202. D-Glucose-1-phosphate:D-glucose-1-phosphate 6-phosphotransferase
   2 D-Glucose 1-phosphate <=> D-Glucose + D-glucose-1,6-biphosphate  (cytosol)

203. D-Glucose-1-phosphate phosphohydrolase, EC 3.1.3.10
   D-Glucose 1-phosphate + H2O <=> D-Glucose + Orthophosphate  (cytosol)

204. alpha-D-Glucoside glucohydrolase, EC 3.2.1.22
   Melibiose + H2O <=> D-Galactose + D-Glucose  (cytosol)

205. Exo-1,3-beta-glucan glucohydrase, extracellular, EC 3.2.1.39
   H2O <=> D-Glucose  (cytosol)

206. 6-Phospho-beta-D-glucosyl-(1,4)-D-gluxose glucohydrolase, EC 3.2.1.86
   6-Phospho-beta-D-glucosyl-(1,4)-D-glucose + H2O <=> D-Glucose + D-Glucose 6-phosphate  (cytosol)
   Genes: SA0256

207. alpha,alpha-Trehalose-6-phosphate phosphoglucohydrolase, EC 3.2.1.93, 3.2.1.122
   H2O + Trehalose 6-phosphate <=> D-Glucose + D-Glucose 6-phosphate  (cytosol)
   Genes: SA0433

208. GDPglucose glucohydrolase, EC 3.2.1.42
   GDP-glucose + H2O <=> GDP + D-Glucose  (cytosol)

209. D-Glucose-6-phosphate:NADP+ 1-oxoreductase, EC 1.1.1.49, 1.1.1.363
   D-Glucose 6-phosphate + NADP+ <=> D-Glucono-1,5-lactone 6-phosphate + NADPH + H+  (cytosol)
   Genes: SA1336 or SA1336

210. ATP:deoxynucleoside-phosphate phosphotransferase, EC 2.7.4.13
   ATP + Deoxynucleoside phosphate <=> ADP + Deoxynucleoside diphosphate  (cytosol)

211. R00415
   UTP + N-Acetyl-D-glucosamine 1-phosphate <=> Diphosphate + UDP-N-acetyl-alpha-D-glucosamine  (cytosol)

212. R05027
   C05888 + UDP-N-acetyl-alpha-D-glucosamine <=> C05889 + UDP  (cytosol)

213. R05028
   ATP + C05889 + Ammonia <=> ADP + Orthophosphate + C05890  (cytosol)

214. R05029
   5 Glycyl-tRNA(Gly) + C05890 <=> 5 tRNA(Gly) + C05891  (cytosol)

215. i00011
   5 L-Seryl-tRNA(Ser) + C05890 <=> 5 tRNA(Ser) + C05891  (cytosol)

216. i00022
   UDP-N-acetyl-alpha-D-glucosamine <=> UDP-2-acetamido-4-dehydro-2,6-dideoxyglucose + H2O  (cytosol)

217. i00001
   UDP-2-acetamido-4-dehydro-2,6-dideoxyglucose + NADH <=> UDP-N-acetyl-D_quinovosamine + NAD+  (cytosol)

218. i00024
   UDP-N-acetyl-D_quinovosamine <=> UDP-N-acetyl-D-fucosamine  (cytosol)

219. m00001
   UDP-2-acetamido-4-dehydro-2,6-dideoxyglucose + NADH <=> UDP-N-acetyl-D_quinovosamine + NAD+  (cytosol)

220. i00023
   UDP-N-acetyl-alpha-D-glucosamine + H2O <=> UDP-N-acetyl-D-mannosamine + UDP  (cytosol)

221. UDP-N-acetyl-D-mannosamine:N-acetyl-beta-D-, EC 2.4.1.187
   UDP-N-acetyl-D-mannosamine + N-Acetyl-D-glucosaminyldiphosphoundecaprenol <=> UDP + N-Acetyl-beta-D-mannosaminyl-1,4-N-acetyl-D-glucosaminyldiphosphoundecaprenol  (cytosol)
   Genes: SA0592

222. ATP:polynucleotide adenylyltransferase
   ATP <=> Diphosphate  (cytosol)

223. ATP:streptomycin 3''-adenylyltransferase, EC 2.7.7.47
   ATP + Streptomycin <=> Diphosphate + 3''-Adenylylstreptomycin  (cytosol)

224. Deoxynucleoside triphosphate:DNA deoxynucleotidyltransferase, EC 2.7.7.7, 2.7.7.31, 2.7.7.49
   Deoxynucleoside triphosphate <=> Diphosphate  (cytosol)
   Genes: SA0002 or SA0436 or SA0442 or SA1107 or SA1415 or SA1513 or SA1525 or SA1710 or SA1711

225. CDPglycerol:poly(glycerophosphate) glycerophosphotransferase, EC 2.7.8.12
   CDP-glycerol <=> CMP  (cytosol)

226. CDPribitol:poly(ribitol phosphate) ribitolphosphotransferase
   CDP-ribitol <=> CMP  (cytosol)

227. R06235
   CDP-ribitol <=> CMP  (cytosol)

228. UDP galactose:undecaprenyl-phosphate galactose phosphotransferase, EC 2.7.8.6
   UDP-alpha-D-galactose + all-trans-Undecaprenyl phosphate <=> UMP + alpha-D-Galactosyl-diphosphoundecaprenol  (cytosol)

229. R05628
   C04846 + all-trans-Undecaprenyl phosphate <=> UMP + C05888  (cytosol)

230. rxn01120
   UDP-N-acetyl-D-galactosamine <=> Glycoprotein  (cytosol)

231. rxn06016
   UDP-N-acetyl-D-galactosamine <=> Glycolipid  (cytosol)

232. Diisopropyl-fluorophosphate fluorohydrolase, EC 3.1.8.2
   Isoflurophate + H2O <=> Diisopropyl phosphate + Fluoride  (cytosol)

233. S-(2-Hydroxyacyl)glutathione hydrolase, EC 3.1.2.6
   S-(2-Hydroxyacyl)glutathione + H2O <=> Glutathione + 2-Hydroxy carboxylate  (cytosol)
   Genes: SA1375

234. myo-inositol-phosphate phosphohydrolase, EC 3.1.3.25
   myo-Inositol phosphate + H2O <=> myo-Inositol + Orthophosphate  (cytosol)
   Genes: SA0958

235. D-O-Phosphoserine phosphohydrolase, EC 3.1.3.3
   O-Phospho-D-serine + H2O <=> D-Serine + Orthophosphate  (cytosol)
   Genes: SA1872

236. 5'-ribonucleotide phosphohydrolase, EC 3.1.3.5, 3.1.3.31
   5'-Ribonucleotide + H2O <=> Ribonucleoside + Orthophosphate  (cytosol)

237. 3'-Ribonucleotide phosphohydrolase, EC 3.1.3.6, 3.1.3.31
   3'-Ribonucleotide + H2O <=> Ribonucleoside + Orthophosphate  (cytosol)

238. Nucleoside-2',3'-cyclic-phosphate 3'-nucleotidohydrolase, EC 3.1.4.16
   2',3'-Cyclic nucleotide + H2O <=> Nucleoside 3'-phosphate  (cytosol)

239. R06082, EC 3.2.1.14
   H2O <=> N-Acetyl-beta-D-glucosaminide  (cytosol)

240. R06239, EC 3.2.1.15
   H2O <=> (GalA)2  (cytosol)

241. alpha-D-Glucoside glucohydrolase, EC 3.2.1.20
   Maltose + H2O <=> 2 alpha-D-Glucose  (cytosol)
   Genes: SA1338

242. Raffinose fructohydrolase, EC 3.2.1.26
   Raffinose + H2O <=> Melibiose + D-Fructose  (cytosol)
   Genes: SA1846

243. R06102, EC 3.2.1.26
   Sucrose 6'-phosphate + H2O <=> beta-D-Fructose + alpha-D-Glucose 6-phosphate  (cytosol)
   Genes: SA1846

244. R06200, EC 3.2.1.4, 3.2.1.91
   H2O <=> Cellobiose  (cytosol)

245. beta-D-Galactosyl-1,4-beta-D-glucosylceramide, EC 3.2.1.52
   GA2 + H2O <=> Lactosylceramide + N-Acetyl-D-galactosamine  (cytosol)

246. N-Acetyl-D-galactosaminyl-(N-acetylneuraminyl)-D-galactosyl-D-, EC 3.2.1.52
   N-Acetyl-D-galactosaminyl-(N-acetylneuraminyl)-D-galactosyl-D-glucosylceramide + H2O <=> GM3 + N-Acetyl-D-galactosamine  (cytosol)

247. Trihexosylceramide N-acetylhexosaminohydrolase, EC 3.2.1.52
   alpha-D-Galactosyl-(1->4)-beta-D-galactosyl-(1->4)-beta-D-glucosyl-(1<->1)-ceramide + N-Acetyl-D-galactosamine <=> Globoside + H2O  (cytosol)

248. i00018
   N-Acetylgalactosamine + H2O <=> Glucosylceramide + N-Acetyl-D-galactosamine  (cytosol)

249. R06141, EC 3.2.1.52
   Chitobiose + H2O <=> 2 N-Acetyl-D-glucosamine  (cytosol)

250. N-D-ribosylpurine ribohydrolase, EC 3.2.2.1
   N-D-Ribosylpurine + H2O <=> Purine + D-Ribose  (cytosol)
   Genes: SA2078

251. omega-N-(ADP-D-ribosyl)-L-arginine ADP-ribosylhydrolase, EC 3.2.2.19
   N(omega)-(ADP-D-ribosyl)-L-arginine + H2O <=> L-Arginine + ADP-ribose  (cytosol)

252. epoxide hydrolase, EC 3.3.2.10
   Epoxide + H2O <=> Glycol  (cytosol)

253. rxn02016
   Cholic acid <=> 3alpha,12alpha-Dihydroxy-5beta-chol-6-enoate + H2O  (cytosol)

254. rxn04069
   3alpha,12alpha-Dihydroxy-5beta-chol-6-enoate + 2 H+ <=> Deoxycholic acid  (cytosol)

255. Glycodeoxycholate amidohydrolase, EC 3.5.1.24
   Glycodeoxycholate + H2O <=> Deoxycholic acid + Glycine  (cytosol)
   Genes: SA0264

256. Taurodeoxycholate amidohydrolase, EC 3.5.1.24
   Taurodeoxycholate + H2O <=> Deoxycholic acid + Taurine  (cytosol)
   Genes: SA0264

257. N-Acetylmuramoyl-Ala amidohydrolase, EC 3.5.1.28
   N-Acetylmuramoyl-Ala + H2O <=> C05887 + L-Alanine  (cytosol)
   Genes: SA0423 or SA0905 or SA1458

258. Pentanamide amidohydrolase, EC 3.5.1.50
   Pentanamide + H2O <=> Pentanoate + Ammonia  (cytosol)

259. Formyl-L-methionyl peptide amidohydrolase, EC 3.5.1.88
   Formyl-L-methionyl peptide + H2O <=> Methionyl peptide + Formate  (cytosol)
   Genes: SA0942 or SA1058

260. GTP 7,8-8,9-dihydrolase, EC 3.5.4.16
   GTP + H2O <=> 7,8-Dihydroneopterin 3'-triphosphate + Formate  (cytosol)
   Genes: SA0524

261. beta-Lactamhydrolase, EC 3.5.2.6
   beta-Lactam + H2O <=> Substituted beta-amino acid  (cytosol)
   Genes: SAP010

262. rxn07059, EC 3.5.3.5, 3.5.3.6, 3.5.3.9, 3.5.3.12
   Amidine + H2O <=> Amide + Ammonia  (cytosol)
   Genes: SA2428

263. Pyrophosphate phosphohydrolase, EC 3.6.1.1
   Diphosphate + H2O <=> 2 Orthophosphate  (cytosol)
   Genes: SA1735

264. 3-Phospho-D-glyceroyl phosphate phosphohydrolase, EC 3.6.1.7
   3-Phospho-D-glyceroyl phosphate + H2O <=> 3-Phospho-D-glycerate + Orthophosphate  (cytosol)
   Genes: SA1236

265. 2-Acetolactate carboxy-lyase
   2-Acetolactate <=> (R)-Acetoin + CO2  (cytosol)

266. (R)-Acetoin:NAD+ oxidoreductase
   (R)-Acetoin + NADP+ <=> Diacetyl + NADPH  (cytosol)

267. Acetoin:NAD+ oxidoreductase
   Acetoin + NAD+ <=> Diacetyl + NADH + H+  (cytosol)

268. 2-Oxoglutarate carboxy-lyase, EC 4.1.1.71
   2-Oxoglutarate <=> Succinate semialdehyde + CO2  (cytosol)

269. 2-Hydroxy-2-isopropylbutanedioate formaldehyde-lyase, EC 2.1.2.11, 4.1.2.12
   2-Dehydropantoate <=> 3-Methyl-2-oxobutanoic acid + Formaldehyde  (cytosol)
   Genes: SA2392

270. m00002
   3-Methyl-2-oxobutanoic acid <=> 2-methylpropionaldehyde + CO2  (cytosol)

271. O-Succinylbenzoyl-CoA 1,4-dihydroxy-2-naphthoate-lyase, EC 4.1.3.36
   2-Succinylbenzoyl-CoA <=> 1,4-Dihydroxy-2-naphthoate + CoA  (cytosol)
   Genes: SA0898

272. rxn06943
   1,4-Dihydroxy-2-naphthoate + all-trans-Octaprenyl diphosphate <=> 2-Demethylmenaquinone + Diphosphate + CO2  (cytosol)

273. Cyclobutadipyrimidine (in DNA) pyrimidine-lyase, EC 4.1.99.3
   Cyclobutadipyrimidine <=> 2 Pyrimidine 5'-deoxynucleotide  (cytosol)
   Genes: SA0646

274. 3-Phospho-D-erythronate hydro-lyase, EC 4.2.1.11
   3-Phospho-D-erythronate <=> Phosphoenol-4-deoxy-3-tetrulosonate + H2O  (cytosol)
   Genes: SA0731

275. (3R)-3-Hydroxyacyl-CoA hydro-lyase, EC 4.2.1.17
   (3R)-3-Hydroxyacyl-CoA <=> cis-2,3-Dehydroacyl-CoA + H2O  (cytosol)

276. (3S)-3-hydroxyacyl-CoA hydro-lyase, EC 4.2.1.17
   (3S)-3-Hydroxyacyl-CoA <=> trans-3-Enoyl-CoA + H2O  (cytosol)

277. citrate hydro-lyase, EC 4.2.1.3
   Citrate <=> Isocitrate  (cytosol)
   Genes: SA1184

278. R02771
   dTDP-glucose <=> C00687 + H2O  (cytosol)

279. L-Serine hydro-lyase (adding pyrazole), EC 4.2.1.50
   L-Serine + Pyrazole <=> 3-(Pyrazol-1-yl)-L-alanine + H2O  (cytosol)

280. R04414
   (3R)-3-Hydroxydecanoyl-[acyl-carrier protein] <=> C04174 + H2O  (cytosol)

281. (3R)-3-Hydroxydecanoyl-[acyl-carrier protein] hydro-lyase
   (3R)-3-Hydroxydecanoyl-[acyl-carrier protein] <=> cis-Dec-3-enoyl-[acp] + H2O  (cytosol)

282. Hyaluronate lyase, EC 4.2.2.1
   Hyaluronate <=> 3-(4-Deoxy-beta-D-gluc-4-enuronosyl)-N-acetyl-D-glucosamine  (cytosol)
   Genes: SA2003

283. R06242, EC 4.2.2.1
   Hyaluronic acid <=> (4dGlc)1(GlcNAc)1  (cytosol)
   Genes: SA2003

284. R04735
   C05254 + 3 H2O <=> C05255 + 3 Orthophosphate  (cytosol)

285. threo-3-hydroxy-L-aspartate ammonia-lyase, EC 4.3.1.16
   threo-3-Hydroxy-L-aspartate <=> Oxaloacetate + Ammonia  (cytosol)

286. N-Acyl-D-glucosamine 6-phosphate 2-epimerase, EC 5.1.3.9
   N-Acyl-D-mannosamine 6-phosphate <=> N-Acyl-D-glucosamine 6-phosphate  (cytosol)
   Genes: SA0307

287. Peptidylproline cis-trans-isomerase, EC 5.2.1.8
   Peptidylproline (omega=180) <=> Peptidylproline (omega=0)  (cytosol)
   Genes: SA0815 or SA1659

288. 3-cis-Dodecenoyl-CoA delta3-cis-delta2-trans-isomerase, EC 5.3.3.8
   3-cis-Dodecenoyl-CoA <=> 2-trans-Dodecenoyl-CoA  (cytosol)

289. alpha-D-Hexose 1-phosphate 1,6-phosphomutase, EC 5.4.2.2
   alpha-D-Hexose 1-phosphate <=> alpha-D-Hexose 6-phosphate  (cytosol)
   Genes: SA2279

290. Benzyl-thiocyanate isomerase, EC 5.99.1.1
   Benzyl thiocyanate <=> Benzyl isothiocyanate  (cytosol)

291. Long-chain carboxylate:CoA ligase (AMP-forming), EC 6.2.1.3
   ATP + Long-chain carboxylate + CoA <=> AMP + Diphosphate + Acyl-CoA  (cytosol)
   Genes: SA0226

292. R05033
   ATP + Undecaprenyl-diphospho-N-acetylmuramoyl-(N-acetylglucosamine)-L-alanyl-D-glutamyl-meso-2,6-diaminopimeloyl-D-alanyl-D-alanine + Ammonia <=> ADP + Orthophosphate + C05899  (cytosol)

293. R04572
   ATP + UDP-N-acetylmuramoyl-L-alanyl-alpha-D-glutamyl-L-lysine + D-Alanyl-D-alanine <=> ADP + Orthophosphate + C04846  (cytosol)

294. rxn06744, EC 3.4.17.8
   C04846 + H2O <=> UDP-N-acetylmuramoyl-L-alanyl-D-glutamyl-L-lysyl-D-alanine + D-Alanine  (cytosol)

295. R03041
   D-Alanine + Crosslinked peptidoglycan <=> Peptidoglycan  (cytosol)

296. Biotin:apo-[acetyl-CoA:carbondioxide ligase (ADP-forming)] ligase, EC 6.3.4.15
   ATP + Biotin + Apo-[acetyl-CoA:carbon-dioxide ligase (ADP-forming)] <=> AMP + Diphosphate + [Acetyl-CoA:carbon-dioxide ligase (ADP-forming)]  (cytosol)
   Genes: SA1289

297. (Deoxyribonucleotide)n:5'-phospho-(deoxyribonucleotide)m ligase (AMP-forming, NMN-forming), EC 6.5.1.2, 6.5.1.6
   NAD+ + DNA <=> AMP + Nicotinamide D-ribonucleotide  (cytosol)
   Genes: SA1720

298. dTDPglucose 4-epimerase, EC 5.1.3.2
   dTDP-glucose <=> dTDP-galactose  (cytosol)
   Genes: SA0123 or SA0148 or SA0157

299. rxn02735, EC 1.1.1.-
   UDP-L-rhamnose + NADP+ <=> UDP-4-dehydro-6-deoxy-D-glucose + NADPH  (cytosol)

300. (Ribonucleotide)n:(Ribonucleotide)m ligase(AMP-forming), EC 6.5.1.3
   ATP + RNA <=> AMP + Diphosphate + RNA(circular)  (cytosol)

301. i00004
   Dehydrosuqalene + FAD <=> FADH2 + 4,4-diapophytofluene  (cytosol)

302. i00002
   4,4-diapophytofluene + FAD <=> FADH2 + 4,4-diapo-z-carotene  (cytosol)

303. i00003
   4,4-diapo-z-carotene + FAD <=> FADH2 + 4,4-diaponeurosporene  (cytosol)

304. i00005
   Quinone + Hydrogen sulfide <=> Hydroquinone + Sulfur  (cytosol)

305. i00012
   Prolipoprotein + Phosphatidylglycerol <=> Orthophosphate + Diacylglyceryl-prolipoprotein  (cytosol)

306. i00013
   HPR-serine + ATP <=> HPR-serine_phosphate + ADP  (cytosol)

307. i00019
   adenosine-tRNAx <=> inosine-tRNAx  (cytosol)

308. i00020
   GDP-mannose + H2O <=> D-Mannose + GDP  (cytosol)

309. i00021
   D-Ribulose 5-phosphate <=> L-3,4-Dihydroxybutan-2-one 4-phosphate + H2O  (cytosol)

310. i00025
   2-oxo-4-hexenedioate <=> 2-oxo-3-hexenedioate  (cytosol)

311. m00003
   4-Methyl-2-oxopentanoate <=> 3-Methylbutanal + CO2  (cytosol)

312. 2-Propyn-1-al:NAD+ oxidoreductase, EC 1.2.1.3
   2-Propynal + NAD+ + H2O <=> Propynoate + NADH  (cytosol)
   Genes: SA0162 or SA1736 or SA1924

313. R06174_c, EC 2.4.1.227
   (MurNAc)1(D-Ala-D-Ala-A2pm-gamma-D-Glu-Ala)1(PP-Und)1 + UDP-N-acetyl-D-glucosamine <=> (GlcNAc)1(MurNAc)1(D-Ala-D-Ala-A2pm-gamma-D-Glu-Ala)1(PP-Und)1 + UDP  (cytosol)
   Genes: SA1251

314. ATP:protamine O-phosphotransferase, EC 2.7.11.1
   ATP + Protamine <=> ADP + O-Phosphoprotamine  (cytosol)
   Genes: SA1063 or SA1870

315. rxn11965, EC 2.7.1.201
   Trehalose + Alkylphosphonate <=> Trehalose 6-phosphate  (cytosol)
   Genes: SA0432

316. rxn04138, EC 4.3.1.3, 4.3.1.6, 4.3.1.7, 4.3.1.9
   alpha-Amino acid <=> 2,3-Ene acid + Ammonia  (cytosol)
   Genes: SA0008

317. rxn03872, EC 3.7.1.21
   2-Hydroxy-6-oxocyclohexane-1-carbonyl-CoA + H2O <=> 3-Hydroxypimeloyl-CoA  (cytosol)

318. rxn01952, EC 3.1.3.-
   N-Acetyl-D-mannosamine + Orthophosphate <=> N-Acetyl-D-mannosamine 6-phosphate + H2O  (cytosol)

319. rxn06925
   Fluorene + Oxygen + 2 H+ + 2 e- <=> Fluoren-9-ol + H2O  (cytosol)

320. ATP:protein phosphotransferase, EC 2.7.11.1, 2.7.11.8, 2.7.11.9, 2.7.11.10
   ATP + Protein <=> ADP + Phosphoprotein  (cytosol)
   Genes: SA1063 or SA1870

321. Phosphoprotein phosphohydrolase, EC 3.1.3.16
   Phosphoprotein + H2O <=> Protein + Orthophosphate  (cytosol)
   Genes: SA1062

322. ATP:[protein]-L-tyrosine O-phosphotransferase (receptor-type), EC 2.7.10.1, 2.7.10.2, 2.7.12.1, 2.7.12.2
   ATP + Protein tyrosine <=> ADP + Protein tyrosine phosphate  (cytosol)

323. Protein-tyrosine-phosphate phosphohydrolase, EC 3.1.3.48
   Protein tyrosine phosphate + H2O <=> Protein tyrosine + Orthophosphate  (cytosol)
   Genes: SA1697 or SA1917 or SA2455